EC 1.14.18.2: CMP-N-acetylneuraminate monooxygenase

Other names: CMP-N-acetylneuraminate hydroxylase; CMP-N-acetylneuraminic acid hydroxylase; CMP-Neu5Ac hydroxylase; cytidine monophosphoacetylneuraminate monooxygenase
Class: Oxidoreductases (EC 1.-.-.-) > Acting on paired donors, with incorporation or reduction of molecular oxygen. The oxygen incorporated need not be derived from O2 (EC 1.14.-.-) > With another compound as one donor, and incorporation of one atom of oxygen (EC 1.14.18.-)
Reaction catalysed:
- CMP-N-acetyl-beta-neuraminate + 2 Fe(II)-[cytochrome b5] + O2 + 2 H(+) = CMP-N-glycoloyl-beta-neuraminate + 2 Fe(III)-[cytochrome b5] + H2O
Rhea reactions: CMP-N-acetyl-beta-neuraminate + 2 Fe(II)-[cytochrome b5] + O2 + 2 H(+) = CMP-N-glycoloyl-beta-neuraminate + 2 Fe(III)-[cytochrome b5] + H2O (RHEA:16145)
Comments:
- The ferricytochrome b5 produced is reduced by NADH and EC 1.6.2.2.
- The enzyme can be activated by Fe(2+) or Fe(3+).
- Formerly EC 1.14.13.45.
Cofactors recorded on its proteins: [2Fe-2S] cluster (11)
Pathways recorded on its proteins:
- Amino-sugar metabolism; N-acetylneuraminate metabolism (11)

Swiss-Prot proteins (11 in 11 organisms):
- Asterias rubens (Common European starfish) (Asterias vulgaris): cnh (Q95V11)
- Cricetulus griseus (Chinese hamster) (Cricetulus barabensis griseus): CMAH (Q9WV23)
- Danio rerio (Zebrafish) (Brachydanio rerio): cmah (Q6GML1)
- Gorilla gorilla gorilla (Western lowland gorilla): CMAH (Q8MJC8)
- Macaca mulatta (Rhesus macaque): CMAH (Q9TUJ2)
- Mus musculus (Mouse): Cmah (Q61419)
- Pan paniscus (Pygmy chimpanzee) (Bonobo): CMAH (Q8MJD0)
- Pan troglodytes (Chimpanzee): CMAH (O97598)
- Pongo pygmaeus (Bornean orangutan): CMAH (Q8MJC6)
- Sus scrofa (Pig): O19074
- Xenopus laevis (African clawed frog): cmah (Q8AVF5)
